Pathway figure: Main signalling pathways coordinating the diversity of vessel formation processes
Paper: Cellular and Molecular Heterogeneity Associated with Vessel Formation Processes. Pollyana Ribeiro Castro, et al. Biomed Res Int. 2018;2018:6740408. PMC6199857, F6

Caption: Main signalling pathways coordinating the diversity of vessel formation processes. NOTCH, VEGF, and TGF-β molecular cascades interact, by triggering and/or repressing one or more cellular functions and processes of neovascularisation. EC: endothelial cell. SMC: smooth muscle cell. MSC: mesenchymal stem cell. EPC: endothelial progenitor cell. SDF-1: stromal cell-derived factor 1. VEGF: vascular endothelial growth factor. CXCR4: C-X-C motif chemokine receptor 4. Jag1: jagged 1. Dll4: delta-like 4. VEGFR2/3: vascular endothelial growth factor receptor 2/3. NRP1: neuropilin-1. EphB2/4: ephrin B2/4. Dll2: delta-like 2. ERK1/2: extracellular signal-regulated kinase 1/2. PI3K: phosphoinositide 3-kinase. Akt: protein-serine/threonine kinase. JNK1/2: c-Jun N-terminal kinase 1/2. FAK: focal adhesion kinase. NO: nitric oxide. MMP9: matrix metalloproteinase 9. mKitL: membrane stem cell factor ligand. sKitL: soluble stem cell factor ligand. c-Kit: stem cell factor receptor. HSC: haematopoietic stem cell. Ang-1: angiopoietin 1. PDGF-β: platelet-derived growth factor receptor beta. HIF-1α: hypoxia-induced factor alpha. NF-κB: nuclear factor kappa B. PDGF-BB: platelet-derived growth factor BB. TGF-β1/2/3: transforming growth factor beta 1/2/3. TβR: transforming growth factor receptor. ALK1/5: activin receptor-like kinase 1/5. The pathway has been deposited on the open repository WikiPathways, available for consultation and further improvement on https://www.wikipathways.org/index.php/Pathway:WP4331.
